Pathway figure: Fundamental Chemistry of Essential Oils and Volatile Organic Compounds, Methods of Analysis and Authentication
Paper: Fundamental Chemistry of Essential Oils and Volatile Organic Compounds, Methods of Analysis and Authentication. Nicholas J. Sadgrove, et al. Plants (Basel). 2022 Mar;11(6):789. PMC8955314, F3

Caption: The MEP biosynthetic pathway that creates terpenes.
